# probable restriction-modification system protein (PA2735)

Organism: Pseudomonas aeruginosa PAO1
Location: Cytoplasmic
General function: methylation, DNA methylation
Specific function: nucleic acid binding, methyltransferase activity, DNA binding, N-methyltransferase activity

## Reactions
DNA-Cytosines + S-Adenosylmethionine => S-Adenosylhomocysteine + DNA-N4-Methylcytosine + Hydrogen ion
DNA-Adenines + S-Adenosylmethionine => S-Adenosylhomocysteine + DNA-6-Methyl-Amino-Purines + Hydrogen ion
DNAn + H2O => a double stranded DNA with 5'-terminal phosphate

## Gene Ontology
Function: nucleic acid binding; methyltransferase activity; DNA binding; N-methyltransferase activity
Process: methylation; DNA methylation